Equation: (9Z)-octadecenoate + O2 = (8E,10S)-10-hydroperoxy-octadeca-8-enoate
Left side:
- (9Z)-octadecenoate [oleate]: CHEBI:30823; formula C18H33O2, charge -1; SMILES CCCCCCCC/C=C\CCCCCCCC(=O)[O-]
- O2 [dioxygen]: CHEBI:15379; formula O2, charge 0; SMILES O=O
Right side:
- (8E,10S)-10-hydroperoxy-octadeca-8-enoate [(8E,10S)-10-hydroperoxy-8-octadecenoate]: CHEBI:75341; formula C18H33O4, charge -1; SMILES CCCCCCCC[C@@H](/C=C/CCCCCCC(=O)[O-])OO
Reaction SMILES (left to right): CCCCCCCC/C=C\CCCCCCCC(=O)[O-].O=O>>CCCCCCCC[C@@H](/C=C/CCCCCCC(=O)[O-])OO
Status: approved, chemically balanced.
Specific form of: (9Z)-octadecenoate + O2 = 10-hydroperoxy-(8E)-octadecenoate (RHEA:75635)

Enzymes curated in Swiss-Prot (1 proteins, 1 organisms):
- Pseudomonas aeruginosa: lox (Q8RNT4; experimental; PMID:15028873, PMID:15803390)

Literature: PMID:15028873

Enzyme classification: EC 1.13.11.77, oleate 10S-lipoxygenase
Cross-references: MetaCyc RXN-14923; KEGG R10576
Rhea entry RHEA:37907.
